Text mining of the figure suggests these Homo sapiens genes: EGFR, TGFA, ADAM17, STAT1

Caption: Aldosterone-induced inflammatory responses: role of the ADAM-17/TGF-α/EGFR axis and modulation by paricalcitol. (a) Aldosterone activates the ADAM-17/TGF-α/EGFR axis to regulate proinflammatory factors. (b) Paricalcitol inhibits aldosterone-induced activation of ADAM-17/TGF-α/EGFR signalling pathway. MR: mineralocorticoid receptor; VDRA: vitamin D receptor activators.
Paper: Paricalcitol Inhibits Aldosterone-Induced Proinflammatory Factors by Modulating Epidermal Growth Factor Receptor Pathway in Cultured Tubular Epithelial Cells. Jose L. Morgado-Pascual, et al. Biomed Res Int. 2015;2015:783538. PMC4438184, F10
Pathway figure: Aldosterone-induced inflammatory responses: role of the ADAM-17/TGFA/EGFR axis and modulation by paricalcitol
